Koduru2022 - Lactobacillus casei LC5 (BioModels MODEL2210190003): Valine, leucine and isoleucine biosynthesis
Organism: Lacticaseibacillus casei
4 reactions and 2 genes.

- 2-Oxoglutarate + L-Isoleucine <=> (S)-3-Methyl-2-oxopentanoate + L-Glutamate in the cytosol. isoleucine transaminase (EC 2.6.1.42), encoded by COBRAProtein326 [BGL52_RS10225].
- 2-Oxoglutarate + L-Leucine <=> 4-Methyl-2-oxopentanoate + L-Glutamate in the cytosol. leucine transaminase (EC 2.6.1.6), encoded by COBRAProtein326 [BGL52_RS10225].
- 4-Methyl-2-oxopentanoate + H+ + NADH <=> L-2-hydroxyisocaproate + NAD+ in the cytosol. L-2-hydroxyisocaproate dehydrogenase (EC 1.1.1.1), encoded by COBRAProtein27 [BGL52_RS13330].
- 2-Oxoglutarate + L-Valine <=> 3-Methyl-2-oxobutanoate + L-Glutamate in the cytosol. valine transaminase (EC 2.6.1.42), encoded by COBRAProtein326 [BGL52_RS10225].